Enzyme: OSR1
Organism: Homo sapiens
Modification: phosphorylation
Protein name: Protein odd-skipped-related 1

Substrates and sites (the sources may list a subunit or partner of the modifying enzyme):
PAK1: Thr84 [KEA; PMID 14707132]